hsa-miR-1911-3p
Mus musculus, miRTarBase

Content: experimentally tested microRNA to target interactions; genes are those of the organism named

Weak evidence from HITS-CLIP聽, PMID 24038734 (1):
Samd4
